CTP biosynthesis via salvage pathway in Borrelia turicatae (strain 91E135)

Class: Pyrimidine metabolism

Sub-pathway: CTP from cytidine
Step 1 of 3: Uridine kinase, gene udk (BT0015), UniProt A1QYG8, EC 2.7.1.48
  uridine + ATP = UMP + ADP + H(+) [RHEA:16825]
  cytidine + ATP = CMP + ADP + H(+) [RHEA:24674]
  Location: Cytoplasm
  Evidence for the pathway: by sequence model
